Type: complex
Organism: Homo sapiens

Targets:
1. [this complex] up-regulates the activity of SNARE_complex (complex) by binding. PMID 23351085

Regulator: CORVET tethering complex
Identifier: SIGNOR-C550
Members: VPS8, TGFBRAP1, VPS33A, VPS16, VPS11, VPS18